Lopinavir Drug Metabolism Action Pathway (PW145468)

Organism: Homo sapiens
Category: Drug Action

Compounds and other labels in the diagram:
Lopinavir